Transcription factor Sp1 (gene SP1, UniProt P08047, HMDBP02299, locus 12q13.1)

Organism: Homo sapiens
Location: Nucleus; Cytoplasm
General function: Involved in zinc ion binding
Specific function: Transcription factor that can activate or repress transcription in response to physiological and pathological stimuli. Binds with high affinity to GC-rich motifs and regulates the expression of a large number of genes involved in a variety of processes such as cell growth, apoptosis, differentiation and immune responses. Highly regulated by post-translational modifications (phosphorylations, sumoylation, proteolytic cleavage, glycosylation and acetylation). Binds also the PDGFR- alpha G-box promoter. May have a role in modulating the cellular response to DNA damage. Implicated in chromatin remodeling. Plays a role in the recruitment of SMARCA4/BRG1 on the c-FOS promoter. Plays an essential role in the regulation of FE65 gene expression
Domains: zf-C2H2 (PF00096)

Associated metabolites
Serotonin

Gene Ontology
Component: intracellular; cell part
Function: ion binding; zinc ion binding; cation binding; metal ion binding; binding; transition metal ion binding; nucleic acid binding

References
PMID 15489334, PMID 18669648, PMID 15302935, PMID 16478997, PMID 16964243, PMID 15691849, PMID 10973950, PMID 3319186, PMID 3139301, PMID 3142690, PMID 7592727, PMID 8626793, PMID 9343410, PMID 9466902, PMID 10391891, PMID 10976766, PMID 11371615, PMID 11904305, PMID 12021324, PMID 12847090, PMID 12855699, PMID 14593115, PMID 16332679, PMID 16377629, PMID 16407261, PMID 17049555, PMID 16943418, PMID 18171990, PMID 18513490, PMID 18239466, PMID 18619531, PMID 18258854, PMID 18199680, PMID 19285002, PMID 19302979, PMID 19193796, PMID 19666599, PMID 20091743, PMID 9065444